A KEGG ortholog group

Functional classification
  KEGG Orthology (KO) > Not Included in Pathway or Brite > Unclassified: metabolism > Cofactor metabolism

The ortholog described above: magnesium chelatase subunit ChlD-like protein
KEGG ortholog K13580

Genes in model organisms
  Pseudomonas aeruginosa PAO1: PA2941

Cross-references
  COG: COG1240
